Organism: Mus musculus
Source: Phospho.ELM

Substrates and sites (6):
- Abl1 (Abl proto-oncogene 1, non-receptor tyrosine kinase): T547 RAAEQKDAPDTPELLHTKGLG; S569 SDALDSEPAVSPLLPRKERGP; PMID 1956339
- Cables1 (CDK5 and Abl enzyme substrate 1): S274 PLRRCRTLSGSPRPKNFKKIH; PMID 11733001
- Lmna (lamin A): S390 LEGEEERLRLSPSPTSQRSRG; S392 GEEERLRLSPSPTSQRSRGRA; PMID 1959608, 8477740
- Rrm2 (ribonucleotide reductase M2): S20 TIADQQQLQLSPLKRLTLADK; PMID 9990288
- Stmn1 (stathmin 1): S25 ASGQAFELILSPRSKESVPDF; S38 SKESVPDFPLSPPKKKDLSLE; PMID 8376365
- Vim (vimentin): S56 PSTSRSLYSSSPGGAYVTRSS; PMID 7983050

Kinase or kinase group: CDK group
